PRM10 (SGD:S000003644)
GO-CAM causal activity model. Organism: Saccharomyces cerevisiae S288C.

Annotated activities:
- PRM10 has no recorded molecular function [GO_REF:0000015]
- PRM10 has no recorded biological process [GO_REF:0000015]
Other statements:
- PRM10 (located in endoplasmic reticulum) [PMID 26928762]
- PRM10 (located in membrane) [PMID 11062271]